# phospholipase A1
KEGG ortholog K22389
Symbol: LCAT3
EC: 3.1.1.32

## Reactions catalysed
* Phosphatidylcholine + H2O <=> 2-Acyl-sn-glycero-3-phosphocholine + Fatty acid (R01316)
* Phosphatidylethanolamine + H2O <=> 2-Acyl-sn-glycero-3-phosphoethanolamine + Fatty acid (R02054)
* Phosphatidylserine + H2O <=> 2-Acyl-sn-glycero-3-phosphoserine + Fatty acid (R04034)
* Phosphatidylcholine + H2O <=> 2-Acyl-sn-glycero-3-phosphocholine + (9Z,12Z,15Z)-Octadecatrienoic acid (R07860)

## Pathways
* Glycerophospholipid metabolism (map00564)
* alpha-Linolenic acid metabolism (map00592)
* Metabolic pathways (map01100)
* Biosynthesis of secondary metabolites (map01110)

## Functional classification
* Enzymes > 3. Hydrolases > 3.1  Acting on ester bonds > 3.1.1  Carboxylic-ester hydrolases > 3.1.1.32  phospholipase A1

## Genes in model organisms
* Arabidopsis thaliana (thale cress): LCAT3, AT4G19860
* Oryza sativa japonica (Japanese rice): 4336987, 9269832

## Cross-references
* GO: 0008970

## References
* Noiriel A et al. Expression in yeast of a novel phospholipase A1 cDNA from Arabidopsis thaliana. Eur J Biochem 271:3752-64 (2004) doi:10.1111/j.1432-1033.2004.04317.x
